TRIB1
Organism: Homo sapiens

Complexes listed under this subunit:
- COP1 x6, TRIB1 x6 [PDB; PDB:5igq]